EC 2.7.8.46: teichoic acid ribitol-phosphate primase (BRENDA)
MetaCyc pathways: poly(ribitol phosphate) wall teichoic acid biosynthesis I (B. subtilis)

Qian, Z.; Yin, Y.; Zhang, Y.; Lu, L.; Li, Y.; Jiang, Y. Genomic characterization of ribitol teichoic acid synthesis in Staphylococcus aureus: genes, genomic organization and gene duplication (2006), BMC Genomics, 7, 74.
Organisms: Staphylococcus aureus
Function: physiological function (in Staphylococcus aureus, a the tarK ortholog is missing from the analyzed strains. It may be functionally replaced by one of the two tarL genes or be compensated for by the extra copy of tarL)

Brown, S.; Meredith, T.; Swoboda, J.; Walker, S. Staphylococcus aureus and Bacillus subtilis W23 make polyribitol wall teichoic acids using different enzymatic pathways (2010), Chem. Biol., 17, 1101-1110.
Organisms: Bacillus spizizenii, Bacillus spizizenii ATCC 23059
Protein: tarK (Q8RKJ1) [Bacillus spizizenii, Bacillus spizizenii ATCC 23059]
Natural substrates and products: CDP-ribitol + 4-O-[(2R)-1-glycerophospho]-N-acetyl-beta-D-mannosaminyl-(1->4)-N-acetyl-alpha-D-glucosaminyl-diphospho-ditrans,octacis-undecaprenol -> CMP + 4-O-[1-D-ribitylphospho-(2R)-1-glycerophospho]-N-acetyl-beta-D-mannosaminyl-(1->4)-N-acetyl-alpha-D-glucosaminyl-diphospho-ditrans,octacis-undecaprenol [Bacillus spizizenii, Bacillus spizizenii ATCC 23059]; TarK functions to prime the wall teichoic acid intermediate for chain extension by TarL. TarK is only able to accept lipid-diphospho-GlcNAc-ManNAc-GroP, the TagB product, as a substrate [Bacillus spizizenii, Bacillus spizizenii ATCC 23059]
Names used: tarK [Bacillus spizizenii]

Meredith, T.C.; Swoboda, J.G.; Walker, S. Late-stage polyribitol phosphate wall teichoic acid biosynthesis in Staphylococcus aureus (2008), J. Bacteriol., 190, 3046-3056.
Organisms: Staphylococcus aureus, Staphylococcus aureus NCTC 8325
Protein: tarK (Q2G1C2) [Staphylococcus aureus, Staphylococcus aureus NCTC 8325]
Substrates and products: CDP-ribitol + 4-O-[(2R)-1-glycerophospho]-N-acetyl-beta-D-mannosaminyl-(1->4)-N-acetyl-alpha-D-glucosaminyl-diphospho-ditrans,octacis-undecaprenol -> CMP + 4-O-[1-D-ribitylphospho-(2R)-1-glycerophospho]-N-acetyl-beta-D-mannosaminyl-(1->4)-N-acetyl-alpha-D-glucosaminyl-diphospho-ditrans,octacis-undecaprenol [Staphylococcus aureus, Staphylococcus aureus NCTC 8325]; TarK is a bifunctional enzyme that catalyzes both ribitol phosphate priming and polymerization, reactions of EC 2.7.18.46 and 2.7.8.47. TarK directs the synthesis of a polyribitol-containing teichoic acid K-WTA [Staphylococcus aureus, Staphylococcus aureus NCTC 8325]
Function: physiological function (TarK is a bifunctional enzyme that catalyzes both ribitol phosphate priming and polymerization, reactions of EC 2.7.18.46 and 2.7.8.47. TarK can replace polymerase TarL provided that it is sufficiently expressed. TarK directs the synthesis of a polyribitol-containing teichoic acid K-WTA. The biosynthesis of K-WTA is repressed by the accessory gene regulator (agr) system) [Staphylococcus aureus]
Names used: tarK [Staphylococcus aureus]

Pereira, M.P.; DElia, M.A.; Troczynska, J.; Brown, E.D. Duplication of teichoic acid biosynthetic genes in Staphylococcus aureus leads to functionally redundant poly(ribitol phosphate) polymerases (2008), J. Bacteriol., 190, 5642-5649.
Organisms: Staphylococcus aureus, Staphylococcus aureus NCTC 8325
Protein: tarK (Q2G1C2) [Staphylococcus aureus, Staphylococcus aureus NCTC 8325]
Function: physiological function (deletion mutants of primase tarK and polymerase tarL, respectively, are viable, each gene is individually dispensable. Mutants of tarK and tarL are not compromised in growth or cell wall teichoic acid levels. A tarK and tarL double deletion cannot be created in a wild-type background) [Staphylococcus aureus]